EC 2.4.1.242: NDP-glucose-starch glucosyltransferase (BRENDA) (part 2 of 3)
Reaction: NDP-glucose + [(1->4)-alpha-D-glucosyl]n = NDP + [(1->4)-alpha-D-glucosyl]n+1

Protein in Arabidopsis thaliana: ecotype Columbia, single copy GBSSI gene [Tenorio 2003]; studied in [Szydlowski 2011]; GBSS1 (Q9MAQ0) (gene GBSS) [Cheng 2012]; GBSS1 (Q9MAQ0) [Suzuki 2015, Seung 2015]
Natural substrates and products in Arabidopsis thaliana: ADP-glucose + (1,4-alpha-glucosyl)n -> ADP + (1,4-alpha-glucosyl)n+1 [Tenorio 2003]; enzyme is involved in the starch synthesis pathway synthesizing the amylose component, putative mechanism of regulation of GBSSI gene in photosynthetic tissue assuring the steady-state level of the isozyme, circadian oscillations of the mRNA level in leaves during day/night cycle, overview [Tenorio 2003]; ADP-glucose + (1,4-alpha-D-glucosyl)n -> ADP + (1,4-alpha-D-glucosyl)n+1 [Seung 2015]
Activators (+) in Arabidopsis thaliana: protein targeting to starch PTST (protein targeting to starch, PTST, is required for localising granule-bound starch synthase to starch granules and for normal amylose synthesis. PTST is a plastidial protein possessing an N-terminal coiled coil domain and a C-terminal carbohydrate binding module. Enzyme GBSS physically interacts with protein PTST via a coiled coil. The CBM48 domain of PTST, which mediates its interaction with starch granules, is also required for correct GBSS localisation) [Seung 2015]
Function in Arabidopsis thaliana: physiological function (GBSS1 is the key enzyme in amylose synthesis and exclusively controls all enzyme activities in this pathway, overview. GBSS1 activity is increased compared to wild-type when soluble starch synthases SS2 and SS1 are missing, and the total amount of amylose in the leaves is elevated, SS1 and SS2 activity both can influence the activity of GBSS1) [Szydlowski 2011]; evolution (diversification of GBSS genes in plants, overview) [Cheng 2012]; malfunction (Arabidopsis thaliana ptst mutants synthesise amylose-free starch and are phenotypically similar to mutants lacking GBSS. Mutation of the CBM domain of PTST causes GBSS to remain in the plastid stroma) [Seung 2015]; physiological function (Arabidopsis thaliana mutants lacking plastidial protein PTST synthesise amylose-free starch and are phenotypically similar to mutants lacking granule-bound starch synthase GBSS. PTST mutant starch granules show a dramatic reduction of GBSS protein. GBSS physically interacts with PTST via a coiled coil. The carbohydrate binding module of PTST, which mediates its interaction with starch granules, is also required for correct GBSS localisation. Arabidopsis GBSS requires the presence of Arabidopsis PTST to localise to starch granules. Mutation of the carbohydrate binding module of PTST causes GBSS to remain in the plastid stroma) [Seung 2015]
Expression in Arabidopsis thaliana: the transcript encoding granule-bound starch synthase GBSS1 accumulates to a higher level in carbon catabolite repressor CCR4a/CCR4b double mutant plants than in the control plants. GBSS1 has a longer poly(A) tail in the double mutant than in the control plant, suggesting that CCR4a and CCR4b can influence the poly(A) length of transcripts related to starch metabolism [Suzuki 2015]
Localisation in Arabidopsis thaliana: chloroplast [Suzuki 2015]; protein targeting to starch, PTST, is required for localising granule-bound starch synthase to starch granules and for normal amylose synthesis. PTST is a plastidial protein possessing an N-terminal coiled coil domain and a C-terminal carbohydrate binding module, the CBM domain of PTST, which mediates its interaction with starch granules, is required for correct enzyme GBSS localisation. PTST remains in the stroma impliing that it interacts only transiently with starch during the GBSS localisation [Seung 2015]; plastid (mutation of the carbohydrate binding module of plastidial protein PTST causes GBSS to remain in the plastid stroma) [Seung 2015]
Source tissue in Arabidopsis thaliana: flower [Tenorio 2003]; fruit (immature) [Tenorio 2003]; inflorescence [Tenorio 2003]; leaf [Tenorio 2003, Szydlowski 2011]; plants are grown under a 16 h light/8 h dark regime [Tenorio 2003]
Variants in Arabidopsis thaliana: construction of transgenic plants overexpressing the transcription factor CCA1 that show an altered circadian rhythm, overexpression of both transcription factor CCA1 and LHY causes elimination of mRNA level oscillation [Tenorio 2003]; construction of diverse soluble starch synthases ss mutants, with or without mutation of GBSS1, e.g. gbss1- ss2-double mutant and gbss1- ss1- ss2-triple mutant, waxy gene, phenotypes, overview [Szydlowski 2011]
pH optimum in Arabidopsis thaliana: 7.5 (assay at) [Tenorio 2003]
Temperature optimum in Arabidopsis thaliana: 30 °C (assay at) [Tenorio 2003]
Cloning in Arabidopsis thaliana: DNA sequence determination and analysis, promotor analysis [Tenorio 2003]; gene GBSS, DNA and amino acid sequence determination and analysis, phylogenetic analysis [Cheng 2012]; recombinant expression of C-terminally HA and cyan fluorescent protein (CFP) tandem tagged wild-type nd mutant enzymes in Arabidopsis thaliana leaves via Agrobactrium tumefaciens transformation and in Nicotiana tabacum epidermal cells. Wild-type GBSS enzyme is only detected in the immunoprecipitate when TAP-tagged PTST is coexpressed, confirming the protein-protein interaction [Seung 2015]
Names used in Arabidopsis thaliana: GBSSI [Tenorio 2003]; granule-bound starch synthase I [Tenorio 2003]; GBSS1 [Szydlowski 2011]; granule bound starch synthase [Szydlowski 2011]; GBSS [Cheng 2012, Seung 2015]; granule-bound starch synthase [Cheng 2012, Seung 2015]

Protein in Agarophyton tenuistipitatum: red alga [Nyvall 1999]
Natural substrates and products in Agarophyton tenuistipitatum: ADP-glucose + (1,4-alpha-glucosyl)n -> ADP + (1,4-alpha-glucosyl)n+1 (ADP-glucose is almost 9fold less effective than UDP-glucose, utilized by the ADP-glucose utilizing enzyme) [Nyvall 1999]; UDP-glucose + (1,4-alpha-glucosyl)n -> UDP + (1,4-alpha-glucosyl)n+1 (UDP-glucose is the preferred glucosyl donor, utilized by the UDP-glucose utilizing enzyme) [Nyvall 1999]
Substrates and products in Agarophyton tenuistipitatum: ADP-glucose + (1,4-alpha-glucosyl)n -> ADP + (1,4-alpha-glucosyl)n+1 (ADP-glucose is almost 9fold less effective than UDP-glucose, utilized by the ADP-glucose utilizing enzyme and UDP-glucose utilizing enzyme, the latter shows 3.8% activity compared to UDP-glucose) [Nyvall 1999]; ADP-glucose + amylopectin -> ADP + ? [Nyvall 1999]; CDP-glucose + (1,4-alpha-glucosyl)n -> CDP + ? (UDP-glucose utilizing enzyme, 2.5% of the activity with UDP-glucose) [Nyvall 1999]; GDP-glucose + (1,4-alpha-glucosyl)n -> GDP + ? (UDP-glucose utilizing enzyme, 28.7% of the activity with UDP-glucose) [Nyvall 1999]; the UDP-glucose utilizing enzyme shows broad primer specificity [Nyvall 1999]; NDP-glucose + glycogen -> ? [Nyvall 1999]; UDP-galactose + (1,4-alpha-glucosyl)n -> UDP + ? (UDP-glucose utilizing enzyme, 10.1% of the activity with UDP-glucose) [Nyvall 1999]
Activators (+) in Agarophyton tenuistipitatum: citrate (stimulates the UDP-glucose utilizing enzyme) [Nyvall 1999]; UDP (product inhibition of the UDP-glucose utilizing enzyme) [Nyvall 1999]
Inhibitors (-) in Agarophyton tenuistipitatum: UDP-glucose utilizing activity is sensitive to proteolytic inhibition during extraction, while the ADP-glucose utilizing activity is unaffected [Nyvall 1999]
KM in Agarophyton tenuistipitatum: kinetics [Nyvall 1999]; 0.17 mM for glycogen (UDP-glucose utilizing enzyme in presence of 0.5 M citrate) [Nyvall 1999]; 0.52 mM for amylopectin (UDP-glucose utilizing enzyme in presence of 0.5 M citrate) [Nyvall 1999]; 0.69 mM for glycogen (UDP-glucose utilizing enzyme in absence of citrate) [Nyvall 1999]
Specific activity in Agarophyton tenuistipitatum: UDP-glucose utilizing and ADP-glucose utilizing activities in different cell fractions and with different primer substrate, overview [Nyvall 1999]; 0.229 µmol/min/mg (purified UDP-glucose utilizing enzyme) [Nyvall 1999]
Localisation in Agarophyton tenuistipitatum: cytosol (starch granule-bound) [Nyvall 1999]
Subunits in Agarophyton tenuistipitatum: tetramer (4 * 145000, UDP-glucose utilizing enzyme, SDS-PAGE) [Nyvall 1999]
Molecular weight in Agarophyton tenuistipitatum: 145000 Da (4 * 145000, UDP-glucose utilizing enzyme, SDS-PAGE) [Nyvall 1999]; 580000 Da (UDP-glucose utilizing enzyme, gel filtration) [Nyvall 1999]
pH optimum in Agarophyton tenuistipitatum: 6.7-8.1 (with substrate glycogen) [Nyvall 1999]; 8.1 (with substrate amylopectin) [Nyvall 1999]
pH range in Agarophyton tenuistipitatum: 6.5-8.5 (with substrate amylopectin, sharp drop of activity below pH 6.5 and more gradually above pH 8.0) [Nyvall 1999]; 7-9 (with substrate amylopectin, sharp drop of activity below pH 7.0 and above pH 9.0) [Nyvall 1999]
Stability in Agarophyton tenuistipitatum: rapid loss of activity of purified UDP-glucose utilizing enzyme within hours [Nyvall 1999]
Oxidation stability in Agarophyton tenuistipitatum: UDP-glucose utilizing activity is sensitive to oxidative inhibition during extraction, while the ADP-glucose utilizing activity is unaffected [Nyvall 1999]
Purification in Agarophyton tenuistipitatum: ADP-glucose utilizing activity partially, UDP-glucose utilizing activity 368.7fold to homogeneity [Nyvall 1999]
Names used in Agarophyton tenuistipitatum: UDPGlc: starch synthase [Nyvall 1999]

Protein in Triticum monococcum: accession KU105, several genes in the diploid genome, overview [Fujita 1996]; diploid [Fujita 1998]; studied in [Caballero 2008]
Natural substrates and products in Triticum monococcum: ADP-glucose + (1,4-alpha-glucosyl)n -> ADP + (1,4-alpha-glucosyl)n+1 [Fujita 1998]
Substrates and products in Triticum monococcum: ADP-glucose + (1,4-alpha-glucosyl)n -> ADP + (1,4-alpha-glucosyl)n+1 (i.e. starch) [Fujita 1998]; the 56-kDa protein is an isozyme of the waxy protein in diploid wheat and belongs to the GBSSI family [Fujita 1998]
Function in Triticum monococcum: physiological function (key enzyme responsible for the amylose synthesis in kernel starch granules and in non-storage tissue) [Caballero 2008]
Source tissue in Triticum monococcum: embryo (developing) [Fujita 1996]; seed (starch granule) [Fujita 1996]; aleurone layer [Fujita 1998]; embryo (of immature seed) [Fujita 1998]; the 2 isozymes, the 56-kDa protein and the waxy protein, are expressed in different seed tissues and at different stages of seed development, overview, enzyme is bound to starch granules [Fujita 1998]; pericarp [Fujita 1998]; seed (immature) [Fujita 1998]; seed [Caballero 2008]
Variants in Triticum monococcum: construction of a waxy mutant which shows no enzyme activity in endosperm but in all other seed tissues [Fujita 1998]
Subunits in Triticum monococcum: x * 59500, SDS-PAGE [Fujita 1996]; x * 56000, the 56-kDa protein, SDS-PAGE, x * 59500, the waxy protein, SDS-PAGE [Fujita 1998]
Molecular weight in Triticum monococcum: 59500 Da (x * 59500, SDS-PAGE) [Fujita 1996]; 56000 Da (x * 56000, the 56-kDa protein, SDS-PAGE, x * 59500, the waxy protein, SDS-PAGE) [Fujita 1998]; 59500 Da (x * 56000, the 56-kDa protein, SDS-PAGE, x * 59500, the waxy protein, SDS-PAGE) [Fujita 1998]
pH optimum in Triticum monococcum: 8.5 (assay at) [Fujita 1998]
Temperature optimum in Triticum monococcum: 35 °C (assay at) [Fujita 1998]
Cloning in Triticum monococcum: DNA and amino acid sequence determination and analysis, gene structure, genetic organization in the polyploid genome, phylogenetic analysis [Fujita 1996]
Purification in Triticum monococcum: partially from starch granules of mature seeds, solubilization and SDS-PAGE [Fujita 1996]
Names used in Triticum monococcum: granule-bound starch synthase [Fujita 1996, Fujita 1998, Caballero 2008]; Waxy protein [Fujita 1996, Fujita 1998, Caballero 2008]; GBSS [Fujita 1998, Caballero 2008]; the 56-kDa protein is an isozyme of the waxy protein in diploid wheat and belongs to the GBSSI family [Fujita 1998]; NDPglucose-starch glucosyltransferase [Fujita 1998]

Protein in Pyrococcus furiosus: studied in [Zea 2005]
Substrates and products in Pyrococcus furiosus: ADP-glucose + (1,4-alpha-D-glucosyl)n -> ADP + (1,4-alpha-D-glucosyl)n+1 [Zea 2005]; dTDP-glucose + (1,4-alpha-D-glucosyl)n -> dTDP + (1,4-alpha-D-glucosyl)n+1 [Zea 2005]; GDP-glucose + (1,4-alpha-D-glucosyl)n -> GDP + (1,4-alpha-D-glucosyl)n+1 [Zea 2005]; the enzyme gains most of its substrate affinity through electrostatic interactions between the enzyme and the alpha-phosphate. No activity with UDP-galactose, no phosphorylase activity [Zea 2005]; UDP-glucose + (1,4-alpha-D-glucosyl)n -> UDP + (1,4-alpha-D-glucosyl)n+1 [Zea 2005]
Inhibitors (-) in Pyrococcus furiosus: adenosine [Zea 2005]; ADP [Zea 2005]; AMP [Zea 2005]; D-glucose [Zea 2005]; D-glucose 1-phosphate [Zea 2005]; UDP [Zea 2005]; UDP-galactose (competitive) [Zea 2005]; UMP [Zea 2005]; uridine [Zea 2005]
Ki in Pyrococcus furiosus: 3.7 mM for AMP [Zea 2005]; 5.4 mM for ADP [Zea 2005]; 5.4 mM for UDP [Zea 2005]; 6.5 mM for UMP [Zea 2005]; 17 mM for UDP-galactose [Zea 2005]; 90 mM for uridine [Zea 2005]; 120 mM for D-glucose 1-phosphate [Zea 2005]; 290 mM for D-glucose [Zea 2005]; 580 mM for adenosine [Zea 2005]
KM in Pyrococcus furiosus: 3.9 mM for GDP-glucose [Zea 2005]; 4 mM for dTDP-glucose [Zea 2005]; 4.1 mM for UDP-glucose [Zea 2005]; 4.1 mM for ADP-glucose [Zea 2005]

Protein in Musa acuminata: GBSSI-1 (V5LF98), GBSSII-2 (V5LFB5), GBSSI-2 (V5LFK9), GBSSI-3 (V5LFU5), GBSSII-1 (V5LG14), GBSSI-4 (V5LGT3) (GBSSI-1 (V5LF98): cv. braziliana, gene MaGBSSI-1 MaGBSSI-3, MaGBSSI-4, MaGBSSII-1, and MaGBSSII-2; GBSSII-2 (V5LFB5): gene MaGBSSII-2; GBSSI-2 (V5LFK9): gene MaGBSSI-2; GBSSI-3 (V5LFU5): gene MaGBSSI-3; GBSSII-1 (V5LG14): gene MaGBSSII-1; GBSSI-4 (V5LGT3): gene MaGBSSI-4) [Miao 2014]
Function in Musa acuminata: physiological function (granule-bound starch synthase is responsible for amylose synthesis, isozyme MaGBSSI-3 might be involved in the later stages (30-60 days) of starch granule filling during the development of banana fruit) [Miao 2014]; physiological function (granule-bound starch synthase is responsible for amylose synthesis, the isozymes MaGBSSI-1, MaGBSSI-2, MaGBSSI-4, MaGBSSII-1, and MaGBSSII-2 might be involved in the early stages (0-30 d) of starch granule-filling) [Miao 2014]; physiological function (granule-bound starch synthase is responsible for amylose synthesis, the isozymes MaGBSSI-1, MaGBSSI-2, MaGBSSI-4, MaGBSSII-1, and MaGBSSII-2 might be involved in the early stages (030 d) of starch granule-filling) [Miao 2014]
Localisation in Musa acuminata: chloroplast [Miao 2014]
Source tissue in Musa acuminata: fruit (amylose content and GBSS activity gradually increase during development of the banana fruit, and decrease during storage of the mature fruit) [Miao 2014]; fruit (gene MaGBSSI-3 is weakly expressed at the early stages but is about 50fold upregulated at 50 days of development) [Miao 2014]; fruit (mylose content and GBSS activity gradually increase during development of the banana fruit, and decrease during storage of the mature fruit) [Miao 2014]
Subunits in Musa acuminata: x * 34000, about, sequence calculation [Miao 2014]; x * 55000, SDS-PAGE, x * 55600, about, sequence calculation [Miao 2014]; x * 67700, about, sequence calculation [Miao 2014]; x * 68000, about, sequence calculation [Miao 2014]; x * 83600, about, sequence calculation [Miao 2014]
Molecular weight in Musa acuminata: 34000 Da (x * 34000, about, sequence calculation) [Miao 2014]; 55000 Da (x * 55000, SDS-PAGE, x * 55600, about, sequence calculation) [Miao 2014]; 55600 Da (x * 55000, SDS-PAGE, x * 55600, about, sequence calculation) [Miao 2014]; 67700 Da (x * 67700, about, sequence calculation) [Miao 2014]; 68000 Da (x * 68000, about, sequence calculation) [Miao 2014]; 83600 Da (x * 83600, about, sequence calculation) [Miao 2014]
Cloning in Musa acuminata: gene MaGBSSI-1, located along chromosome 3, cloned from fruit, DNA and amino acid sequence determination and analysis, phylogenetic analysis and tree [Miao 2014]; gene MaGBSSI-2, located along chromosome 3, cloned from fruit, DNA and amino acid sequence determination and analysis, phylogenetic analysis and tree [Miao 2014]; gene MaGBSSI-3, located along chromosome 3, cloned from fruit, DNA and amino acid sequence determination and analysis, phylogenetic analysis and tree [Miao 2014]; gene MaGBSSI-4, located on chromosome 9, cloned from fruit, DNA and amino acid sequence determination and analysis, phylogenetic analysis and tree [Miao 2014]; gene MaGBSSII-1, located on chromosome 4, cloned from fruit, DNA and amino acid sequence determination and analysis, phylogenetic analysis and tree [Miao 2014]; gene MaGBSSII-2, located on chromosome 8, cloned from fruit, DNA and amino acid sequence determination and analysis, phylogenetic analysis and tree [Miao 2014]
Names used in Musa acuminata: GBSS [Miao 2014]; GBSS2 [Miao 2014]; granule-bound starch synthase [Miao 2014]

Protein in Chlamydomonas reinhardtii: different genotypes [Dauvillee 1999]; STA2 (O64925) (complete cDNA) [Wattebled 2002]
Natural substrates and products in Chlamydomonas reinhardtii: ADP-glucose + (1,4-alpha-glucosyl)n -> ADP + (1,4-alpha-glucosyl)n+1 (i.e. starch, composition of starch granule, including amylopectin, amylose, A-type and B-type crystals) [Wattebled 2002]; decreased amylose synthesis activity and altered starch granule morphology during nitrogen starvation, overview [Wattebled 2002]
Substrates and products in Chlamydomonas reinhardtii: the enzyme requires the presence of crystalline amylopectin for granule binding and production of amylose, while unbound enzyme occuring in debranching enzyme mutants are only capable to synthesize amylose-like material [Dauvillee 1999]; ADP-glucose + (1,4-alpha-glucosyl)n -> ADP + (1,4-alpha-glucosyl)n+1 (i.e. starch) [Wattebled 2002]
Source tissue in Chlamydomonas reinhardtii: enzyme is bound to starch granules in wild-type cells [Dauvillee 1999]
Post-translational modification in Chlamydomonas reinhardtii: proteolytic modification (the transit peptide of the immature isozyme GBSSI is cleaved off resulting in the mature enzyme) [Wattebled 2002]
Variants in Chlamydomonas reinhardtii: construction of glycogen-accumulating debranching enzyme mutants, lacking amylopectin synthesis activity, which contain an unbound GBSSI form synthesizing insoluble starch-like polysaccharides with an altered structure [Dauvillee 1999]; the sta2-29::ARG7 mutation causes loss of GBSSI activity, the Sta2-1 mutation results in production of a truncated 58 kDa GBSSI isozyme [Wattebled 2002]
Subunits in Chlamydomonas reinhardtii: the enzyme requires the presence of crystalline amylopectin for granule binding [Dauvillee 1999]; x * 76000, immature wild-type GBSSI, SDS-PAGE, x * 69000, mature wild-type GBSSI, SDS-PAGE, x * 58000, truncated mutant sta2-1, SDS-PAGE [Wattebled 2002]
Molecular weight in Chlamydomonas reinhardtii: 58000 Da (x * 76000, immature wild-type GBSSI, SDS-PAGE, x * 69000, mature wild-type GBSSI, SDS-PAGE, x * 58000, truncated mutant sta2-1, SDS-PAGE) [Wattebled 2002]; 69000 Da (x * 76000, immature wild-type GBSSI, SDS-PAGE, x * 69000, mature wild-type GBSSI, SDS-PAGE, x * 58000, truncated mutant sta2-1, SDS-PAGE) [Wattebled 2002]; 76000 Da (x * 76000, immature wild-type GBSSI, SDS-PAGE, x * 69000, mature wild-type GBSSI, SDS-PAGE, x * 58000, truncated mutant sta2-1, SDS-PAGE) [Wattebled 2002]
pH optimum in Chlamydomonas reinhardtii: 9 (assay at) [Wattebled 2002]
Temperature optimum in Chlamydomonas reinhardtii: 30 °C (assay at) [Wattebled 2002]
Cloning in Chlamydomonas reinhardtii: GBSSI, DNA sequence determination and analysis, expression in Escherichia coli, complementation of the sta2-1 mutation, phylogenetic tree [Wattebled 2002]
Names used in Chlamydomonas reinhardtii: GBSSI [Dauvillee 1999, Wattebled 2002]; granule-bound starch synthase [Dauvillee 1999]; granule-bound starch synthase I [Wattebled 2002]

Protein in Nelumbo nucifera: Wx (B5THH5), LOC104593836 (C0KH22) (Wx (B5THH5): varieties Meirenhong and Elian, gene Wx; LOC104593836 (C0KH22): varieties Meirenhong and Elian, gene Waxy) [Lu 2012]; LOC104593836 (C0KH22) (var. China antique) [Gu 2013]
Function in Nelumbo nucifera: physiological function (the expression level of the GBSSII-1 gene is positively correlated with amylose accumulation in lotus rhizome and seed) [Gu 2013]
Source tissue in Nelumbo nucifera: expression pattern, overview [Lu 2012]; rhizome (he Wx gene is expressed at a higher level in the rhizomes of cultivar Meirenhong than in those of cultivar Elian 4) [Lu 2012]; flower (expressed in all tested tissues, including leaf, flower, leaf-stalk, rhizome, and seed) [Gu 2013]; leaf (expressed in all tested tissues, including leaf, flower, leaf-stalk, rhizome, and seed) [Gu 2013]; rhizome (expressed in all tested tissues, including leaf, flower, leaf-stalk, rhizome, and seed) [Gu 2013]; seed (expressed in all tested tissues, including leaf, flower, leaf-stalk, rhizome, and seed) [Gu 2013]
Cloning in Nelumbo nucifera: gene waxy, DNA and amino acid sequence determination and analysis, genetic structure, phylogenetic analysis [Lu 2012]; gene wx, DNA and amino acid sequence determination and analysis, genetic structure, phylogenetic analysis [Lu 2012]
Names used in Nelumbo nucifera: GBSS [Lu 2012]; granule-bound starch synthase [Lu 2012]; Waxy protein [Lu 2012]; GBSSII-1 [Gu 2013]

Protein in Aegilops searsii: accession GU1419, several genes in the tetraploid genome, overview [Fujita 1996]; studied in [Caballero 2008]
Function in Aegilops searsii: physiological function (key enzyme responsible for the amylose synthesis in kernel starch granules and in non-storage tissue) [Caballero 2008]
Source tissue in Aegilops searsii: embryo (developing) [Fujita 1996]; seed (starch granule) [Fujita 1996]; seed [Caballero 2008]
Subunits in Aegilops searsii: x * 59100, SDS-PAGE [Fujita 1996]
Molecular weight in Aegilops searsii: 59100 Da (x * 59100, SDS-PAGE) [Fujita 1996]
Cloning in Aegilops searsii: DNA and amino acid sequence determination and analysis, gene structure, genetic organization in the polyploid genome, phylogenetic analysis [Fujita 1996]
Purification in Aegilops searsii: partially from starch granules of mature seeds, solubilization and SDS-PAGE [Fujita 1996]
Names used in Aegilops searsii: granule-bound starch synthase [Fujita 1996, Caballero 2008]; Waxy protein [Fujita 1996, Caballero 2008]; GBSS [Caballero 2008]

Protein in Triticum urartu: accessions KU105 and KU199-1, several genes in the diploid genome, overview [Fujita 1996]; studied in [Caballero 2008]
Function in Triticum urartu: physiological function (key enzyme responsible for the amylose synthesis in kernel starch granules and in non-storage tissue) [Caballero 2008]
Source tissue in Triticum urartu: embryo (developing) [Fujita 1996]; seed (starch granule) [Fujita 1996]; seed [Caballero 2008]
Subunits in Triticum urartu: x * 59400, SDS-PAGE [Fujita 1996]
Molecular weight in Triticum urartu: 59400 Da (x * 59400, SDS-PAGE) [Fujita 1996]
Cloning in Triticum urartu: DNA and amino acid sequence determination and analysis, gene structure, genetic organization in the polyploid genome, phylogenetic analysis [Fujita 1996]
Purification in Triticum urartu: partially from starch granules of mature seeds, solubilization and SDS-PAGE [Fujita 1996]
Names used in Triticum urartu: granule-bound starch synthase [Fujita 1996, Caballero 2008]; Waxy protein [Fujita 1996, Caballero 2008]; GBSS [Caballero 2008]

Protein in Ipomoea batatas: WAXY (Q42857) [Otani 2007]; WAXY (Q42857) (cultivar Kokei 14) [Kimura 2010]
Natural substrates and products in Ipomoea batatas: NDP-glucose + [(1-4)-alpha-D-glucosyl]n -> NDP + [(1-4)-alpha-D-glucosyl]n+1 [Otani 2007]; ADP-glucose + (1,4-alpha-glucosyl)n -> ADP + (1,4-alpha-glucosyl)n+1 [Kimura 2010]
Inhibitors (-) in Ipomoea batatas: RNAi (transgenic amylose-free sweet potato plants are produced by using RNAi of the GBSSI gene) [Otani 2007]
Source tissue in Ipomoea batatas: root (storage root) [Otani 2007]; root (tuberous root) [Kimura 2010]
Molecular weight in Ipomoea batatas: 60000 Da (determined by SDS-PAGE) [Otani 2007]
Cloning in Ipomoea batatas: into the vector pUC18 and the binary plasmid pCAM35SBar [Otani 2007]
Application in Ipomoea batatas: agriculture (the RNAi is an effective method to inhibit the gene expression in the starch metabolic pathway and be useful technology for genetic improvement of crops) [Otani 2007]
Names used in Ipomoea batatas: GBSSI [Otani 2007, Kimura 2010]; granule-bound starch synthase I [Otani 2007, Kimura 2010]; NDP-glucose-starch glucosyltransferase [Otani 2007]

Protein in Malus domestica: GBSSIa (B2LUN5), GBSSIb (B2LUN6), G9FPD1 (gene GBSSII-2; GBSSIa (B2LUN5): GBSSII-1; gene GBSSII-1; GBSSIb (B2LUN6): GBSSII-2; gene GBSSII-2; G9FPD1: GBSSII-3; gene GBSSII-3) [Cheng 2012]
Function in Malus domestica: evolution (diversification of GBSS genes in plants, overview) [Cheng 2012]; physiological function (expression of GBSS genes is likely related to starch accumulation in fruit) [Cheng 2012]
Source tissue in Malus domestica: fruit [Cheng 2012]
Cloning in Malus domestica: gene GBSSII-1, DNA and amino acid sequence determination and analysis, phylogenetic analysis [Cheng 2012]; gene GBSSII-2, DNA and amino acid sequence determination and analysis, phylogenetic analysis [Cheng 2012]; gene GBSSII-3, DNA and amino acid sequence determination and analysis, phylogenetic analysis [Cheng 2012]
Names used in Malus domestica: GBSS [Cheng 2012]; GBSS3 [Cheng 2012]; granule-bound starch synthase [Cheng 2012]; granule-bound starch synthase Ia [Cheng 2012]; granule-bound starch synthase Ib [Cheng 2012]

Protein in Aegilops longissima: accession KU5754, several genes in the tetraploid genome, overview [Fujita 1996]; studied in [Caballero 2008]
Function in Aegilops longissima: physiological function (key enzyme responsible for the amylose synthesis in kernel starch granules and in non-storage tissue) [Caballero 2008]
Source tissue in Aegilops longissima: seed [Caballero 2008]
Subunits in Aegilops longissima: x * 59200, SDS-PAGE [Fujita 1996]
Molecular weight in Aegilops longissima: 59200 Da (x * 59200, SDS-PAGE) [Fujita 1996]
Cloning in Aegilops longissima: DNA and amino acid sequence determination and analysis, gene structure, genetic organization in the polyploid genome, phylogenetic analysis [Fujita 1996]
Purification in Aegilops longissima: partially from starch granules of mature seeds, solubilization and SDS-PAGE [Fujita 1996]
Names used in Aegilops longissima: granule-bound starch synthase [Fujita 1996, Caballero 2008]; Waxy protein [Fujita 1996, Caballero 2008]; GBSS [Caballero 2008]

Protein in Aegilops speltoides: accession KU5702C, several genes in the tetraploid genome, overview [Fujita 1996]; studied in [Caballero 2008]
Function in Aegilops speltoides: physiological function (key enzyme responsible for the amylose synthesis in kernel starch granules and in non-storage tissue) [Caballero 2008]
Source tissue in Aegilops speltoides: seed [Caballero 2008]
Subunits in Aegilops speltoides: x * 59000, SDS-PAGE [Fujita 1996]
Molecular weight in Aegilops speltoides: 59000 Da (x * 59000, SDS-PAGE) [Fujita 1996]
Cloning in Aegilops speltoides: DNA and amino acid sequence determination and analysis, gene structure, genetic organization in the polyploid genome, phylogenetic analysis [Fujita 1996]
Purification in Aegilops speltoides: partially from starch granules of mature seeds, solubilization and SDS-PAGE [Fujita 1996]
Names used in Aegilops speltoides: granule-bound starch synthase [Fujita 1996, Caballero 2008]; Waxy protein [Fujita 1996, Caballero 2008]; GBSS [Caballero 2008]

References:
[Dauvillee 1999] Dauvillee, D.; Colleoni, C.; Shaw, E.; Mouille, G.; D'Hulst, C.; Morell, M.; Samuel, M.S.; Bouchet, B.; Gallant, D.J.; Sinskey, A.; Ball, S. Novel, starch-like polysaccharides are synthesized by an unbound form of granule-bound starch synthase in glycogen-accumulating mutants of Chlamydomonas reinhardtii (1999), Plant Physiol., 119, 321-330.
[Fujita 1996] Fujita, N.; Wadano, A.; Kozaki, S.; Takaoka, K.; Okabe, S.; Taira, T. Comparison of the primary structure of waxy proteins (granule-bound starch synthase) between polyploid wheats and related diploid species (1996), Biochem. Genet., 34, 403-413.
[Wattebled 2002] Wattebled, F.; Buleon, A.; Bouchet, B.; Ral, J.P.; Lienard, L.; Delvalle, D.; Binderup, K.; Dauvillee, D.; Ball, S.; D'Hulst, C. Granule-bound starch synthase I. A major enzyme involved in the biogenesis of B-crystallites in starch granules (2002), Eur. J. Biochem., 269, 3810-3820.
[Tenorio 2003] Tenorio, G.; Orea, A.; Romero, J.M.; Merida, A. Oscillation of mRNA level and activity of granule-bound starch synthase I in Arabidopsis leaves during the day/night cycle (2003), Plant Mol. Biol., 51, 949-958.
[Fujita 1998] Fujita, N.; Taira, T. A 56-kDa protein is a novel granule-bound starch synthase existing in the pericarps, aleurone layers, and embryos of immature seed in diploid wheat (Triticum monococcum L.) (1998), Planta, 207, 125-132.
[Nyvall 1999] Nyvall, P.; Pelloux, J.; Davies, H.V.; Pedersen, M.; Viola, R. Purification and characterization of a novel starch synthase selective for uridine 5'-diphosphate glucose from the red alga Gracilaria tenuistipitata (1999), Planta, 209, 143-152.
[Zea 2005] Zea, C.J.; Pohl, N.L. Unusual sugar nucleotide recognition elements of mesophilic vs. thermophilic glycogen synthases (2005), Biopolymers, 79, 106-113.
[Otani 2007] Otani, M.; Hamada, T.; Katayama, K.; Kitahara, K.; Kim, S.H.; Takahata, Y.; Suganuma, T.; Shimada, T. Inhibition of the gene expression for granule-bound starch synthase I by RNA interference in sweet potato plants (2007), Plant Cell Rep., 26, 1801-1807.
[Kimura 2010] Kimura, T.; Saito, A. Heterogeneity of poly(A) sites in the granule-bound starch synthase I gene in sweet potato (Ipomoea batatas (L.) Lam.) (2010), Biosci. Biotechnol. Biochem., 74, 667-669.
[Caballero 2008] Caballero, L.; Bancel, E.; Debiton, C.; Branlard, G. Granule-bound starch synthase (GBSS) diversity of ancient wheat and related species (2008), Plant Breed., 127, 548-553.
[Szydlowski 2011] Szydlowski, N.; Ragel, P.; Hennen-Bierwagen, T.A.; Planchot, V.; Myers, A.M.; Merida, A.; dHulst, C.; Wattebled, F. Integrated functions among multiple starch synthases determine both amylopectin chain length and branch linkage location in Arabidopsis leaf starch (2011), J. Exp. Bot., 62, 4547-4559.
[Lu 2012] Lu, Y.; Li, L.; Zhou, Y.; Gao, Q.; Liang, G.; Chen, X.; Qi, X. Cloning and characterization of the Wx gene encoding a granule-bound starch synthase in lotus (Nelumbo nucifera Gaertn) (2012), Plant Mol. Biol. Rep., 30, 1210-1217.
[Cheng 2012] Cheng, J.; Khan, M.A.; Qiu, W.M.; Li, J.; Zhou, H.; Zhang, Q.; Guo, W.; Zhu, T.; Peng, J.; Sun, F.; Li, S.; Korban, S.S.; Han, Y. Diversification of genes encoding granule-bound starch synthase in monocots and dicots is marked by multiple genome-wide duplication events (2012), PLoS ONE, 7, e30088.
[Suzuki 2015] Suzuki, Y.; Arae, T.; Green, P.J.; Yamaguchi, J.; Chiba, Y. AtCCR4a and AtCCR4b are involved in determining the poly(A) length of granule-bound starch synthase 1 transcript and modulating sucrose and starch metabolism in Arabidopsis thaliana (2015), Plant Cell Physiol., 56, 863-874.
[Gu 2013] Gu, C.; Wang, L.; Zhang, L.; Liu, Y.; Yang, M.; Yuan, Z.; Li, S.; Han, Y. Characterization of genes encoding granule-bound starch synthase in sacred lotus reveals phylogenetic affinity of Nelumbo to proteales (2013), Plant Mol. Biol. Rep., 31, 1157-1165.
[Seung 2015] Seung, D.; Soyk, S.; Coiro, M.; Maier, B.A.; Eicke, S.; Zeeman, S.C. PROTEIN TARGETING TO STARCH is required for localising GRANULE-BOUND STARCH SYNTHASE to starch granules and for normal amylose synthesis in Arabidopsis (2015), PLoS Biol., 13, e1002080.
[Miao 2014] Miao, H.; Sun, P.; Liu, W.; Xu, B.; Jin, Z. Identification of genes encoding granule-bound starch synthase involved in amylose metabolism in banana fruit (2014), PLoS ONE, 9, e88077.